Reaction: Phosphate + 2'-Deoxyuridine <-> Uracil + 2-Deoxy-D-ribose 1-phosphate (SABIO-RK)

Homo sapiens: uridine phosphorylase (EC 2.4.2.3), UPP2 (O95045). Source: Differences in activities and substrate specificity of human and murine pyrimidine nucleoside phosphorylases: implications for chemotherapy with 5-fluoropyrimidines (PMID 8339277).
  Phosphate + 2'-Deoxyuridine => 2-Deoxy-D-ribose 1-phosphate + Uracil; tissue liver; rate law Michaelis-Menten; pH 8, 37 °C; Vmax 1.867e-10 ± 3.417e-11 mol s^-1 g^-1, concentration(2'-Deoxyuridine) 6e-05 to 0.002 M, Vmax/Km(2'-Deoxyuridine) 1.833e-07 l g^-1 s^-1, Km(2'-Deoxyuridine) 0.000958 ± 0.000232 M
Homo sapiens: uridine phosphorylase (EC 2.4.2.3), UPP1 (Q16831). Source: Differences in activities and substrate specificity of human and murine pyrimidine nucleoside phosphorylases: implications for chemotherapy with 5-fluoropyrimidines (PMID 8339277).
  Phosphate + 2'-Deoxyuridine => 2-Deoxy-D-ribose 1-phosphate + Uracil; tissue placenta; rate law Michaelis-Menten; pH 8, 37 °C; concentration(2'-Deoxyuridine) 3e-05 to 0.0005 M, Vmax/Km(2'-Deoxyuridine) 2.833e-07 l g^-1 s^-1, Vmax 2.317e-10 ± 2.883e-11 mol s^-1 g^-1, Km(2'-Deoxyuridine) 0.000828 ± 0.00015 M
Homo sapiens: thymidine phosphorylase (EC 2.4.2.4), TYMP (P19971). Source: Differences in activities and substrate specificity of human and murine pyrimidine nucleoside phosphorylases: implications for chemotherapy with 5-fluoropyrimidines (PMID 8339277).
  Phosphate + 2'-Deoxyuridine => Uracil + 2-Deoxy-D-ribose 1-phosphate; tissue liver; rate law Michaelis-Menten; pH 8, 37 °C; Km(2'-Deoxyuridine) 0.000735 ± 7.5e-05 M, Vmax 6.395e-08 ± 3.3e-09 mol s^-1 g^-1, concentration(2'-Deoxyuridine) 6e-05 to 0.002 M, Vmax/Km(2'-Deoxyuridine) 8.745e-05 l g^-1 s^-1
  2'-Deoxyuridine + Phosphate => Uracil + 2-Deoxy-D-ribose 1-phosphate; tissue placenta; rate law Michaelis-Menten; pH 8, 37 °C; Vmax 5.583e-09 ± 6.917e-10 mol s^-1 g^-1, concentration(2'-Deoxyuridine) 1e-05 to 0.0005 M, Km(2'-Deoxyuridine) 0.000887 ± 0.000157 M, Vmax/Km(2'-Deoxyuridine) 5.883e-06 l g^-1 s^-1
Mus musculus: uridine phosphorylase (EC 2.4.2.3), Upp2 (Q8CGR7). Source: Differences in activities and substrate specificity of human and murine pyrimidine nucleoside phosphorylases: implications for chemotherapy with 5-fluoropyrimidines (PMID 8339277).
  Phosphate + 2'-Deoxyuridine => Uracil + 2-Deoxy-D-ribose 1-phosphate; tissue liver; rate law Michaelis-Menten; pH 8, 37 °C; Vmax/Km(2'-Deoxyuridine) 6.5e-07 l g^-1 s^-1, Vmax 9.833e-10 ± 1.613e-10 mol s^-1 g^-1, Km(2'-Deoxyuridine) 0.001515 ± 0.000274 M, concentration(2'-Deoxyuridine) 1e-05 to 0.001 M
Mus musculus: thymidine phosphorylase (EC 2.4.2.4), Tymp (Q99N42). Source: Differences in activities and substrate specificity of human and murine pyrimidine nucleoside phosphorylases: implications for chemotherapy with 5-fluoropyrimidines (PMID 8339277).
  Phosphate + 2'-Deoxyuridine => Uracil + 2-Deoxy-D-ribose 1-phosphate; tissue liver; rate law Michaelis-Menten; pH 8, 37 °C; Vmax 9.933e-09 ± 8.017e-10 mol s^-1 g^-1, Vmax/Km(2'-Deoxyuridine) 9.683e-06 l g^-1 s^-1, Km(2'-Deoxyuridine) 0.001024 ± 0.000137 M, concentration(2'-Deoxyuridine) 1e-05 to 0.0005 M